Automatic matches of the figure's words to Homo sapiens gene names (unchecked): TLR4, CPA1

Caption: The metabolic switch. On activation by LPS, macrophages become activated, causing increases in glycolysis, which allows for rapid generation of ATP. The PPP is also upregulated, which allows for the increased generation of NADPH, nucleotides, and amino acids to assist in proliferation. The TCA cycle is broken into two parts of the cycle, after citrate, which allows the formation of the antimicrobial itaconate, and succinate, which fuels the electron transfer chain. Accumulation of succinate causes a change from oxidative phosphorylation to reverse electron transfer, increasing the leakage of electrons and generation of mitochondrial ROS. ATP, adenosine triphosphate; LPS, lipopolysaccharide; NADPH, nicotinamide adenine dinucleotide phosphate; PPP, pentose phosphate pathway; ROS, reactive oxygen species; TCA, tricarboxylic acid. Color images are available online.
Paper: Targeting Evolutionary Conserved Oxidative Stress and Immunometabolic Pathways for the Treatment of Respiratory Infectious Diseases. Jonathan R. Erlich, et al. Antioxid Redox Signal.  May 1, 202;32(13):993-1013. PMC7426980, FIG. 1
Pathway figure: Metabolic switch
